Pathway figure: Nitrogen and Phosphorus Signaling and Transport During Legume–Rhizobium Symbiosis
Paper: Nitrogen and Phosphorus Signaling and Transport During Legume–Rhizobium Symbiosis. Yanlin Ma, et al. Front Plant Sci. 2021;12:683601. PMC8258413, F1

Caption: Local and long-distance, systemic regulation of nodulation using NODULE INCEPTION (NIN) and NIN-like proteins (NLPs). (A,B) Under conditions of low nitrate (NO3−), NIN activation is downstream from the initial perception of rhizobial nod factors by the LysM receptor-like kinases NFR1 and NFR5 in Lotus japonicus and LYK3 and NFP in Medicago truncatula, localized in the plasma membrane of root epidermal cells. Nodulation factor (NF) perception and signal transduction also require the LRR-RLK, SYMRK/DMI2, a cytoplasmic receptor-like kinase, NFR5-INTERACTING CYTOPLASMIC FORWARDING4 (NICK4), and a perinuclear Ca2+ oscillation (Ca2+ spiking) mediated by several proteins, including DOES NOT MAKE INFECTION1 (DMI1), CNGC15a/b/c, and MCA8 located in distinct nuclear membranes. The Ca2+ oscillation is perceived by the CALCIUM/CALMODULIN-DEPENDENT PROTEIN KINASE (CCaMK), DMI3, which interacts with and phosphorylates the transcription factor CYCLOP/IPD3. DELLA proteins promote DMI3–IPD3 interactions and phosphorylation of IPD3, and interactions between IPD3–NSP2–NSP1 complexes, which bind distinct cis-elements in the promoter sequence of NIN and activate NIN expression. The NF-induced NIN activation upregulates the expression of downstream genes including NF-YA1 and CRE1, which are essential for rhizobial infection and nodule organogenesis, respectively. NIN also binds directly to the promoter sequence and activates the expression of genes encoding CLE-like peptides such as CLE-RS1 and CLE-RS2 in L. japonicus, which are transported from the root to shoot, where they are perceived by the LRR-RLK, LjHAR1/MtSUNN. This leads to a reduced level of the mobile signal, miR2111 in the shoot and the root, and a corresponding increase in the transcript level of the miR2111 target, TML, which encodes a negative regulator of nodule initiation in the root. Conditions of low nitrogen (N) also activate a CEP1-CRA2 systemic pathway, which positively regulates the nodule number. (C,D) A high level of NO3− inhibits nodulation both locally and systemically. A high level of NO3− activates the expression of genes encoding the NLPs, NLP1, and NITRATE UNRESPONSIVE SYMBIOSIS1 (NRSYM1; NLP4), which directly activate the expression of genes encoding CLE35 and CLE-RS2 peptides in M. truncatula and L. japonicus, respectively. CLE-RS2 and CLE35 peptides function to inhibit the number of nodules formed on roots via the LjHAR1/MtSUNN-dependent autoregulation of nodulation (AON) pathway. A high level of NO3− also suppresses the CEP1 gene expression, diminishing the activity of a CEP1-CRA2 systemic pathway in the nodule number regulation. (D) Under conditions of high NO3−, NLPs (NLP1–NLP4 in M. truncatula) are activated and accumulate in the nucleus, where they interact with NIN and compete with NIN for binding sites in promoter sequences of target genes or both. As a result, the expression of NIN-activated genes including CRE1 and NF-YA1 is suppressed, inhibiting nodulation. A high level of NO3− also suppresses the expression of nodule cysteine-richs (NCRs) and LEGHEMOGLOBIN (Lbs), which results in the inhibition of nitrogenase activity. Solid and dashed lines indicate the processes that are supported by experimental evidence and putative, respectively. The size of the arrows indicates the relative strength of the signaling process.
